Glycylpeptide N-tetradecanoyltransferase (UniProt Q8MKE3, BMDBP01081)

Organism: Bos taurus
Type: enzyme
General function: Involved in glycylpeptide N-tetradecanoyltransferase ac
Specific function: Adds a myristoyl group to the N-terminal glycine residue of certain cellular proteins.

Associated metabolites:
Tetradecanoyl-CoA